# Transferred to 2.3.1.254 and 2.3.1.255 and 2.3.1.256 and 2.3.1.257 and 2.3.1.258 and 2.3.1.259
EC 2.3.1.88
Class: Transferases > Acyltransferases > Transferring groups other than aminoacyl groups

Comment:
- Transferred entry: peptide alpha-N-acetyltransferase. Now covered by EC 2.3.1.254, N-terminal methionine Nalpha-acetyltransferase NatB, EC 2.3.1.255, N-terminal amino-acid Nalpha-acetyltransferase NatA, EC 2.3.1.256, N-terminal methionine Nalpha-acetyltransferase NatC, EC 2.3.1.257, N-terminal L-serine Nalpha-acetyltransferase NatD, EC 2.3.1.258, N-terminal methionine Nalpha-acetyltransferase NatE and EC 2.3.1.259, N-terminal methionine Nalpha-acetyltransferase NatF

History:
- EC 2.3.1.88 created 1986, modified 1989, deleted 2016
